Organism: Saccharomyces cerevisiae S288C
EC: 2.3.1.9

Function:
Catalyzes the formation of acetoacetyl-CoA in the biosynthesis of mevalonate, an intermediate required for the biosynthesis of sterols and nonsterol isoprenoids.

Reactions catalysed:
Acetyl-CoA <=> Coenzyme A + Acetoacetyl-CoA

Enzyme or complex: acetyl-CoA C-acetyltransferase (ERG10, UniProt P41338)